ATF/CREB family transcription factor
KEGG ortholog K09051
Symbol: SKO1, ATF1, PCR1

Pathways:
- MAPK signaling pathway - yeast (map04011)

Functional classification:
- KEGG Orthology (KO) > Brite Hierarchies > Protein families: genetic information processing > Transcription factors
- Transcription factors > Eukaryotic type > Basic leucine zipper (bZIP) > AP-1(-like) components, CRE-BP/ATF

Genes in model organisms:
- Saccharomyces cerevisiae (budding yeast): SKO1
- Schizosaccharomyces pombe (fission yeast): atf1, pcr1

References:
- Pascual-Ahuir A et al. The Sko1p repressor and Gcn4p activator antagonistically modulate stress-regulated transcription in Saccharomyces cerevisiae. Mol Cell Biol 21:16-25 (2001) doi:10.1128/MCB.21.1.16-25.2001
- Kon N et al. Transcription factor Mts1/Mts2 (Atf1/Pcr1, Gad7/Pcr1) activates the M26 meiotic recombination hotspot in Schizosaccharomyces pombe. Proc Natl Acad Sci U S A 94:13765-70 (1997) PMID:9391101
